A combination of genetic and environmental factors contribute to decreased prefrontal glutamate signaling and depression symptoms (left)
Antidepressant Effects and Mechanisms of Group II mGlu Receptor-Specific Negative Allosteric Modulators. Liam E. Potter, et al. Neuron. ;105(1):1-3. PMC8011990, F1

(A) A combination of genetic and environmental factors contribute to decreased prefrontal glutamate signaling and depression symptoms (left). Rapid-acting antidepressant treatments, such as ketamine, are proposed to reverse this decrease in prefrontal glutamate signaling, leading to rapid and sustained relief of symptoms (right). (B) Schematic diagram of the mediodorsal thalamus to prefrontal cortex neural pathway. Activation of this pathway by metabotropic glutamate receptor 2/3 (mGlu2/3) negative allosteric modulator (NAM) treatment is proposed to lead to a reversal of passive coping and anhedonic behaviors in mice, indicative of antidepressant-like responses. (C) Schematic diagram of the synaptic mechanisms targeted by mGlu2- and mGlu3-specific NAMs. Presynaptic mGlu2 acts as an inhibitory autoreceptor to restrain vesicular glutamate release. mGlu2-specific NAMs enhance presynaptic glutamate release by attenuating this inhibitory feedback mechanism. mGlu3 located postsynaptically mediates long-term depression through α-amino-3-hydroxy-5-methyl-4-isoxazolepropionic acid (AMPA) receptor down-regulation. mGlu3-specific NAMs enhance glutamatergic signaling by attenuating this form of postsynaptic plasticity. mGlu3 is also found on astrocytes, and their activation enhances synaptic glutamate reuptake – however an interaction between astrocytic mGlu3 and mGlu3-specific NAMs is not tested for in the current study.Abbreviations: BDNF, brain derived neurotrophic factor; EAAT1/2, excitatory amino acid transporter 1 and 2; mTOR, mechanistic target of rapamycin kinase; NMDA, N-methyl-D-aspartate

Possible Homo sapiens genes, matched automatically to the figure's text: BDNF, SLC1A2, SLC1A3
